Ligand: labetalol
Type: synthetic organic, approved drug

Targets:
1. α1A-adrenoceptor [ADRA1A] (antagonist; pKi 7.3; human; PMID 34355529)
2. α1A-adrenoceptor [ADRA1A] (antagonist; pIC50 7.5-7.9; human; PMID 34355529)
3. α1D-adrenoceptor [ADRA1D] (antagonist, non-selective; pKi 6.1-6.6; human; PMID 32608144)
4. β1-adrenoceptor [ADRB1] (agonist, partial agonist; pKi 8.0; human; PMID 15655528, 14645666, 21865315, 41485077)
5. β1-adrenoceptor [ADRB1] (agonist, partial agonist; pEC50 6.4-8.2; human; PMID 12761341, 21865315, 41485077)
6. β1-adrenoceptor [ADRB1] (antagonist, partial agonist, non-selective; pKi 7.6-8.2; human; PMID 15655528, 14645666, 21865315, 41485077)
7. β2-adrenoceptor [ADRB2] (agonist, partial agonist; pKi 8.0-8.3; human; PMID 15655528, 21865315, 41485077)
8. β2-adrenoceptor [ADRB2] (agonist, partial agonist; pEC50 8.1-8.9; human; PMID 14645666, 41485077, 15044629)
9. β2-adrenoceptor [ADRB2] (antagonist, non-selective; pKi 8.0-8.3; human; PMID 15655528, 21865315, 41485077)
10. β3-adrenoceptor [ADRB3] (agonist, partial agonist; pEC50 5.0; human; PMID 16129733)
11. β3-adrenoceptor [ADRB3] (agonist, partial agonist; pKi 6.2; human; PMID 15655528, 21152092)
12. β3-adrenoceptor [ADRB3] (antagonist, partial agonist; pKi 6.2; human; PMID 15655528, 21152092)